hsa-miR-8087
Homo sapiens, miRTarBase

Content: experimentally tested microRNA to target interactions; genes are those of the organism named

Weak evidence from HITS-CLIP, PMID 19536157 (8):
ARMC10, CACNB2, FGD6, HMBOX1, KCNJ10, RANBP2, UBE2W, ZNF780A

Weak evidence from HITS-CLIP, PMID 23313552 (2):
POTED RTL8C

Weak evidence from HITS-CLIP, PMID 23824327 (14):
- ORAI1 (ORAI calcium release-activated calcium modulator 1)
- CCDC6 (coiled-coil domain containing 6)
- STARD3NL (STARD3 N-terminal like)
- ZBTB38 (zinc finger and BTB domain containing 38)
- EEF1E1 (eukaryotic translation elongation factor 1 epsilon 1)
- TOR1AIP2 (torsin 1A interacting protein 2)
- CFAP65 (cilia and flagella associated protein 65)
- TFAM (transcription factor A, mitochondrial)
- TCP11L1 (t-complex 11 like 1)
- ARHGAP12 (Rho GTPase activating protein 12)
- MAPK6 (mitogen-activated protein kinase 6)
- TSC1 (TSC complex subunit 1)
- PLXDC2 (plexin domain containing 2)
- ZNF705A (zinc finger protein 705A)

Weak evidence from PAR-CLIP, PMID 20371350 (10):
SFT2D2, CNTNAP2, ADO, ZNF557, LRRC58, LCOR, ZNF277, BCL2L12, EIF4A3, ZNF134

Weak evidence from PAR-CLIP, PMID 21572407 (2):
GDE1, RAB5IF

Weak evidence from PAR-CLIP, PMID 22012620 (6):
ARHGAP15, C17orf75, CCSAP, GALNT3, INIP, MC2R

Weak evidence from PAR-CLIP, PMID 22100165 (21):
ADH5, ARSK, CELF1, CHD7, CNNM3, FOXO1, GOLGA6L10, GOLGA6L4, GOLGA8H, GOLGA8J, GOLGA8M, MAN1A2, MIR9-1HG, MLANA, MSH6, NHSL3, PACSIN2, SMYD2, TLR7, TMT1A, TRIM5

Weak evidence from PAR-CLIP, PMID 22291592 (2):
- SLC25A12 (solute carrier family 25 member 12)
- SUGT1 (SGT1 assembly cochaperone of MIS12 kinetochore complex)

Weak evidence from PAR-CLIP, PMID 23446348 (7):
DNAJC10 H2AC7 H3C2 LDHD PMAIP1 RAB5C ZNF442

Weak evidence from PAR-CLIP, PMID 23592263 (9):
G3BP1, NPM1, PAQR5, PCNA, SLC4A2, TGOLN2, TYRP1, WDCP, ZNF138

Weak evidence from PAR-CLIP, PMID 24398324 (3):
- MTDH (metadherin)
- GPX8 (glutathione peroxidase 8 (putative))
- KPNA5 (karyopherin subunit alpha 5)

Weak evidence from PAR-CLIP, PMID 26701625 (2):
GNA12 PEX26

Weak evidence from PAR-CLIP, PMID 27292025 (8):
TMEM178B, B3GALNT2, ASAP1, SLC10A6, MARCHF6, HNRNPC, PPP2CA, IFT54
